Cell wall integrity and stress response component 3 (WSC3, YOL105C, UniProt Q12215)

Organism: Saccharomyces cerevisiae S288C
General function: Rho protein signal transduction

Gene Ontology:
Function: intracellular; transmembrane signaling receptor activity; response to heat; Rho protein signal transduction; cell wall organization; integral component of membrane; pexophagy